Curated chemical-gene interactions, Comparative Toxicogenomics Database
Organism: Danio rerio

The compound results in increased expression of mRNA:
- bida, casp3a, casp9, ddit3, eif2ak3, ern1, mapk8b (PMID 33571620)

The compound results in decreased expression of mRNA:
- casp8, xbp1 (PMID 33571620)

The compound results in increased activity of protein:
- gpt (PMID 33571620)

The compound affects the expression of mRNA:
- hspa5 (PMID 33571620)

Effects on cell and tissue processes:
- the compound results in increased apoptotic process, in Liver (PMID 33571620)
- the compound results in increased L-aspartate:2-oxoglutarate aminotransferase activity, in Body Regions (PMID 33571620)
- the compound affects lipid catabolic process, in Body Regions (PMID 33571620)
- [the compound affects lipid catabolic process] which results in increased abundance of Malondialdehyde, in Body Regions (PMID 33571620)
- the compound results in decreased superoxide dismutase activity, in Body Regions (PMID 33571620)

Compound: Afatinib (MeSH D000077716)
